Butirosin B (cpd17707) in ModelSEED biochemistry

formula C21H45N5O12, charge 4; SMILES [NH3+]CC[C@H](O)C(=O)N[C@@H]1C[C@H]([NH3+])[C@@H](O[C@H]2O[C@H](C[NH3+])[C@@H](O)[C@H](O)[C@H]2[NH3+])[C@H](O[C@@H]2O[C@H](CO)[C@@H](O)[C@H]2O)[C@H]1O; InChIKey XEQLFNPSYWZPOW-HBYCGHPUSA-R

Synonyms: (1R,2R,3S,4R,6S)-6-ammonio-4-{[(2S)-4-ammonio-2-hydroxybutanoyl]amino}-3-hydroxy-2-(beta-D-ribofuranosyloxy)cyclohexyl 2,6-diammonio-2,6-dideoxy-alpha-D-glucopyranoside

KEGG C17586; MetaCyc CPD-14193; ChEBI 65085

Formed in:
- gamma-L-Glutamyl-butirosin B => 5-Oxoproline + Butirosin B (rxn15864, EC 2.3.2.-, 4.3.2.-)
- H2O [inside] + ATP [inside] + Butirosin B [inside] => ADP [inside] + Phosphate [inside] + H+ [inside] + Butirosin B [outside] (rxn18819, EC 3.6.3.44)
Consumed in:
- Butirosin B <=> Butirosin A (rxn15865, EC 5.1.3.-)